Organism: Coxiella burnetii (strain CbuG_Q212) (Coxiella burnetii (strain Q212))

Sub-pathway: N-acetyl-alpha-D-glucosamine 1-phosphate from alpha-D-glucosamine 6-phosphate (route II)
Step 2 of 2: Bifunctional protein GlmU, gene glmU (CbuG_0058), UniProt B6J2E2, EC 2.7.7.23, 2.3.1.157
  alpha-D-glucosamine 1-phosphate + acetyl-CoA = N-acetyl-alpha-D-glucosamine 1-phosphate + CoA + H(+) [RHEA:13725]
  N-acetyl-alpha-D-glucosamine 1-phosphate + UTP + H(+) = UDP-N-acetyl-alpha-D-glucosamine + diphosphate [RHEA:13509]
  Cofactors: Mg(2+)
  Location: Cytoplasm
  Function: Catalyzes the last two sequential reactions in the de novo biosynthetic pathway for UDP-N-acetylglucosamine (UDP-GlcNAc). The C-terminal domain catalyzes the transfer of acetyl group from acetyl coenzyme A to glucosamine-1-phosphate (GlcN-1-P) to produce N-acetylglucosamine-1-phosphate (GlcNAc-1-P), which is converted into UDP-GlcNAc by the transfer of uridine 5-monophosphate (from uridine 5-triphosphate), a reaction catalyzed by the N-terminal domain.
  Evidence for the pathway: by sequence model

Sub-pathway: UDP-N-acetyl-alpha-D-glucosamine from N-acetyl-alpha-D-glucosamine 1-phosphate
Step 1 of 1: Bifunctional protein GlmU, gene glmU (CbuG_0058), UniProt B6J2E2, EC 2.7.7.23, 2.3.1.157
  alpha-D-glucosamine 1-phosphate + acetyl-CoA = N-acetyl-alpha-D-glucosamine 1-phosphate + CoA + H(+) [RHEA:13725]
  N-acetyl-alpha-D-glucosamine 1-phosphate + UTP + H(+) = UDP-N-acetyl-alpha-D-glucosamine + diphosphate [RHEA:13509]
  Cofactors: Mg(2+)
  Location: Cytoplasm
  Evidence for the pathway: by sequence model

Pathway: UDP-N-acetyl-alpha-D-glucosamine biosynthesis (nucleotide-sugar biosynthesis) in Coxiella burnetii (strain CbuG_Q212) (Coxiella burnetii (strain Q212)).
